Pathway figure: All roads lead to Gaps
Paper: Revisiting the BRCA-pathway through the lens of replication gap suppression. Sharon B. Cantor. DNA Repair (Amst). ;107:103209-103209. PMC9049047, F5
Candidate Homo sapiens genes, from OCR of the figure and alias matching: GAPT, BRCA1, RAD51, BRCA2
Candidate Mus musculus genes, from OCR of the figure and alias matching: Gapt, Brca1, Rad51, Brca2

Caption: Model that genotoxins inducing diverse lesions (i.e. crosslinks, trapped PARP or Topo complexes) ultimately convert during DNA replication into gaps requiring BRCA-RAD51 pathway for resistance.
